Organism: Homo sapiens

Regulation collected from pathway and interaction resources:
1. FOXP3 (Forkhead box protein P3) regulates transcription of [this gene product] [HTRIdb; PMID 20554955]

Intercellular roles and location: intracellular

Target: AGAP1
Identifier: Q9UPQ3
Protein name: Arf-GAP with GTPase, ANK repeat and PH domain-containing protein 1